D-xylose degradation in Pachysolen tannophilus (Yeast)

Class: Carbohydrate metabolism

Member: NAD(P)H-dependent D-xylose reductase, UniProt P78736, EC 1.1.1.430, 1.1.1.431
  D-xylose + NADH + H(+) => xylitol + NAD(+) [RHEA:27441]
  D-xylose + NADPH + H(+) => xylitol + NADP(+) [RHEA:27445]
  Function: Catalyzes the initial reaction in the xylose utilization pathway by reducing D-xylose into xylitol. Xylose is a major component of hemicelluloses such as xylan. Most fungi utilize D-xylose via three enzymatic reactions, xylose reductase (XR), xylitol dehydrogenase (XDH), and xylulokinase, to form xylulose 5-phosphate, which enters pentose phosphate pathway.
  Evidence for the pathway: by similarity
